MNXR123304: dihydroorotate dehydrogenase

Reaction: orotate + a ubiquinol = (S)-dihydroorotate + a ubiquinone
Not balanced or not checked.
Compounds:
- orotate (MNXM235; chebi:30839), C5H3N2O4, charge -1, SMILES O=C1C=C(C(=O)[O-])NC(=O)N1
- a ubiquinol (MNXM732273; metacycM:Ubiquinols), C14H19O4*, charge 0, SMILES [*]C/C(C)=C/CC1=C(C)C(O)=C(OC)C(OC)=C1O
- (S)-dihydroorotate (MNXM252; chebi:30864), C5H5N2O4, charge -1, SMILES O=C1C[C@@H](C(=O)[O-])NC(=O)N1
- a ubiquinone (MNXM731778; metacycM:Ubiquinones), C14H17O4*, charge 0, SMILES [*]C/C(C)=C/CC1=C(C)C(=O)C(OC)=C(OC)C1=O
EC numbers: 1.3.5.2 (dihydroorotate dehydrogenase (quinone))

The same reaction in each source database:
- MetaCyc RXN0-6491 (dihydroorotate dehydrogenase): a ubiquinone + (S)-dihydroorotate => a ubiquinol + orotate
- ModelSEED rxn26412 (dihydroorotate dehydrogenase; RXN0-6491.c): S-Dihydroorotate + Ubiquinones = Orotate + Ubiquinols
- ModelSEED rxn26413 (dihydroorotate dehydrogenase; RXN0-6491.p): S-Dihydroorotate + Ubiquinones = Orotate + Ubiquinols
- ModelSEED rxn38534 (dihydroorotate dehydrogenase; RXN0-6491.e): S-Dihydroorotate + Ubiquinones = Orotate + Ubiquinols
